Genetic and neurobiologic compass points toward common signaling                dysfunctions in autism spectrum disorders
The genetic and neurobiologic compass points toward common signaling                dysfunctions in autism spectrum disorders. Pat Levitt, et al. J Clin Invest. 2009 Apr 1;119(4):747-754. PMC2662567, F3

The degree of genetic risk is indicated by shading, with darker color indicating increased risk. The model presents common functional variants in the MET, PLAUR, and SERPINE1 genes that, along with other genetic risk alleles, contribute to risk of developing ASD. Adaptive processes may prevent presentation of ASD, but additional environmental factors or the presence of multiple risk alleles result in idiopathic (multiple genes, each having a small effect) ASD. Mutations further down the PI3K pathway result in syndromic disorders, with penetrance and phenotype severity determined by a decreasing availability of adaptive processes.

Possible Homo sapiens genes, matched automatically to the figure's text: PLAUR, SERPINE1, PTEN, NF1, RHEB, MTOR
